MNXR189385: Quinoline-4-carboxylate:acceptor 2-oxidoreductase (hydroxylating)

Reaction: AH2 (MNXM1102421) + 2-oxo-1,2-dihydroquinoline-4-carboxylate (MNXM4301) = A (MNXM35) + quinoline-4-carboxylate (MNXM4097) + H2O (WATER)
Not balanced or not checked.
Compounds:
- AH2 (MNXM1102421; seedM:cpd11610)
- 2-oxo-1,2-dihydroquinoline-4-carboxylate (MNXM4301; chebi:58878), C10H6NO3, charge -1, SMILES O=C1C=C(C(=O)[O-])C2=C(C=CC=C2)N1
- A (MNXM35; chebi:13193), H4*, charge 0, SMILES [H][*]([H])([H])[H]
- quinoline-4-carboxylate (MNXM4097; chebi:58440), C10H6NO2, charge -1, SMILES O=C([O-])C1=C2C=CC=CC2=NC=C1
- H2O (WATER; mnx:WATER), H2O, charge 0, SMILES [H]O[H]
EC numbers: 1.3.99.19 (quinoline-4-carboxylate 2-oxidoreductase)

The same reaction in each source database:
- ModelSEED rxn12006 (Quinoline-4-carboxylate:acceptor 2-oxidoreductase (hydroxylating); R05183): H2O + Cinchonic acid + A = AH2 + 2-Oxo-1,2-dihydroquinoline-4-carboxylate
